# ZNF14 protein (gene ZNF14, UniProt A2VE73, BMDBP01647)

Organism: Bos taurus
Type: enzyme
General function: Involved in nucleic acid binding

## Associated metabolites
trans-Aconitic acid; Zinc